Candidate Homo sapiens genes, from OCR of the figure and alias matching: MTOR, EIF4E, EEF2

Caption: Overview of signalling and muscle proteins synthesis (MPS) responses induced by amino acids (AAs) and different contraction intensities. An increase in intracellular AAs leads to the activation of the mammalian target of rapamycin (mTORC1) and its associated downstream protein substrates: 4E‐binding protein 1 (4E‐BP1) and p70 ribosomal protein S6 kinase 1 (S6K1), promoting assembly of the pre‐initiation complex and mRNA translational efficiency. AA‐induced increases in MPS are transient and return back to baseline despite elevated AAs. Exercise prior to AA availability enhances protein synthetic responses which may persist for >24 h, resulting in greater net protein accretion. Resistance exercise (RE) favours stimulation of myofibrillar (myo) MPS through activation of the mTORC1 pathway, with repeated bouts leading to accumulation of contractile proteins and muscle hypertrophy. Endurance exercise (EE) favours stimulation of mitochondrial (Mito) protein synthesis through activation of 5′ AMP‐activated protein kinase (AMPK) and stimulation of proteins involved in mitochondrial biogenesis. Repeated performance of EE increases muscle mitochondrial content increasing oxidative capacity. Phospholipase D (PLD), phosphatidic acid (PA), adenosine monophosphate (AMP), adenosine triphosphate (ATP), peroxisome proliferator‐activated receptor gamma coactivator 1‐alpha (PGC‐1α), eukaryotic translation initiation factor 4E (eIF4E), ribosomal protein S6 (RPS6), eukaryotic elongation factor 2 (eEF2). ↑ represents activation, and Τ represents inhibition.
Paper: Skeletal muscle homeostasis and plasticity in youth and ageing: impact of nutrition and exercise. M. S. Brook, et al. Acta Physiol (Oxf). 2016 Jan;216(1):15-41. PMC4843955, F1
Pathway figure: Signalling and muscle proteins synthesis (MPS) responses induced by amino acids (AAs) and different contraction intensities
